IAA biosynthesis VII

Organism: Arabidopsis thaliana
Source: AraCyc 15.0

Reactions in order:
1. indole-3-butanoate + coenzyme A + ATP => indole-3-butyryl-CoA + AMP + diphosphate (EC 6.2.1; RXN-9808)
   no enzyme is linked to this step in the database
2. indole-3-butyryl-CoA => indole-3-butenoyl-CoA (EC 1.3; RXN-9809)
   enzyme: IBA-CoA oxidase, encoded by IBR3 (AT3G06810.1); evidence: experimental, PMID 18725356
3. indole-3-butenoyl-CoA + H2O => 3-hydroxy-indole-3-butyryl-CoA (EC 4.2; RXN-9810)
   no enzyme is linked to this step in the database
4. 3-hydroxy-indole-3-butyryl-CoA => 3-keto-indole-3-butyryl-CoA (EC 1.1; RXN-9811)
   enzyme: 3-hydroxy-indole-3-butyryl 3-hydroxyacyl-CoA dehydrogenase, encoded by IBR1 (AT4G05530.1); located in peroxisome; evidence: experimental, PMID 20562230, 18725356
5. 3-keto-indole-3-butyryl-CoA + coenzyme A => indole-3-acetyl-CoA + acetyl-CoA (EC 2.3.1; RXN-9812)
   no enzyme is linked to this step in the database
6. indole-3-acetyl-CoA + H2O => indole-3-acetate + coenzyme A (EC 3.1.2; RXN-9813)
   no enzyme is linked to this step in the database

Genes (2): IBR3, IBR1

Identifier: PWY-6066
Synonyms: IAA biosynthesis via IBA; indole-3-acetic acid biosynthesis via indole-3-butyric acid
Pathway class: Auxin Biosynthesis
Linked pathways: indole-3-butanoate -> indole-3-butanoate + UDP-α-D-glucose => indole-3-butyryl-glucose + UDP
Evidence: experimental
References: PMID 18725356

Summary:
Indole-3-acetic acid (IAA) is a prevalent form of auxin, an important hormone that affects many aspects of plant growth and development [PMID 15749753]. Levels of biologically active IAA are tightly controlled by auxin synthesis, storage, transport, and inactivation processes. Indole-3-butyric acid (IBA) is believed to be a storage form of auxin that is generated through the addition of two methylene units to IAA [PMID 15749753, 18725356]. Although some experiments indicate that IBA is a biologically active auxin, genetic evidence suggests that free IAA must be released from inactive IBA to exert an effect. IBA appears to be metabolized to IAA through a series of reactions reminiscent of fatty acid β-oxidation [PMID 15749753, 18725356]. 

Three enzymes, IBR1, IBR3, and IBR10, believed to act in this pathway have been identified in Arabidopsis thaliana through screens for IBA resistant mutants. All three enzymes have peroxisomal targeting sequences and two (IBR1 and IBR10) have been identified in a study of the peroxisomal proteome in mature Arabidopsis leaves suggesting that IBA is metabolized to IAA in this organelle [PMID 18725356, 17277896, 17951448]. This hypothesis is further supported by the fact that mutations in several proteins required for peroxisomal biogenesis (PEX4 [PMID 16272432], PEX5 [PMID 11063705], PEX6 [PMID 14745029], PEX7 [PMID 15548601], PEX12 [PMID 16113209]) and for the import of peroxisomal substrates (PXA1/CTS1/PED3 [PMID 11706205]) cause IBA-resistant phenotypes in Arabidopsis.

IBA has been identified in a number of different plant species, including Arabidopsis thaliana, Daucus carota, Nicotiana tabacum, Pisum sativum, and Zea mays (see references in ). Moreover, proteins with a high degree of sequence similarity to IBR1, IBR3, and IBR10 can be found in a number of other plant species [PMID 17277896, 18725356] indicating that the release of IAA from IBA may be conserved throughout the plant kingdom as a means of finely controlling the levels of active auxin present in plant cells.
